Organism: Homo sapiens
General function: Cell wall/membrane/envelope biogenesis
Specific function: Troponin T is the tropomyosin-binding subunit of troponin, the thin filament regulatory complex which confers calcium-sensitivity to striated muscle actomyosin ATPase activity
Domains: Troponin (PF00992)

## Associated metabolites
Calcium

## Pathways
Acebutolol Action Pathway (SMP00296); Alprenolol Action Pathway (SMP00297); Amiodarone Action Pathway (SMP00665); Amlodipine Action Pathway (SMP00376); Arbutamine Action Pathway (SMP00664); Atenolol Action Pathway (SMP00298); Betaxolol Action Pathway (SMP00299); Bevantolol Action Pathway (SMP00668); Bisoprolol Action Pathway (SMP00300); Bopindolol Action Pathway (SMP00657); Bupranolol Action Pathway (SMP00670); Carteolol Action Pathway (SMP00658); Carvedilol Action Pathway (SMP00367); Diltiazem Action Pathway (SMP00359); Disopyramide Action Pathway (SMP00325); Dobutamine Action Pathway (SMP00662); Epinephrine Action Pathway (SMP00661); Esmolol Action Pathway (SMP00301); Felodipine Action Pathway (SMP00377); Flecainide Action Pathway (SMP00331); Fosphenytoin (Antiarrhythmic) Action Pathway (SMP00326); Ibutilide Action Pathway (SMP00332); Isoprenaline Action Pathway (SMP00663); Isradipine Action Pathway (SMP00378); Labetalol Action Pathway (SMP00368); Levobunolol Action Pathway (SMP00666); Lidocaine (Antiarrhythmic) Action Pathway (SMP00328); Metipranolol Action Pathway (SMP00667); Metoprolol Action Pathway (SMP00302); Mexiletine Action Pathway (SMP00329); Muscle/Heart Contraction (SMP00588); Nadolol Action Pathway (SMP00303); Nebivolol Action Pathway (SMP00366); Nifedipine Action Pathway (SMP00379); Nimodipine Action Pathway (SMP00380); Nisoldipine Action Pathway (SMP00381); Nitrendipine Action Pathway (SMP00382); Oxprenolol Action Pathway (SMP00304); Penbutolol Action Pathway (SMP00305); Phenytoin (Antiarrhythmic) Action Pathway (SMP00327); Pindolol Action Pathway (SMP00306); Practolol Action Pathway (SMP00669); Procainamide (Antiarrhythmic) Action Pathway (SMP00324); Propranolol Action Pathway (SMP00307); Quinidine Action Pathway (SMP00323); Sotalol Action Pathway (SMP00660); Timolol Action Pathway (SMP00659); Tocainide Action Pathway (SMP00330); Verapamil Action Pathway (SMP00375)

## References
PMID 14702039, PMID 15489334, PMID 17974005, PMID 16554811, PMID 8172653, PMID 8062920, PMID 12865991

Protein: Troponin T, fast skeletal muscle (gene TNNT3, UniProt P45378, HMDBP08064, locus 11p15.5); also called Beta-TnTF, Fast skeletal muscle troponin T, TnTf, fTnT